Ligand: S100A12
Organism: Homo sapiens
Protein name: Protein S100-A12

Receptors in cell-cell communication lists:
CD36 (Platelet glycoprotein 4): listed by CellTalkDB, ConnectomeDB2025, LIANA consensus, NicheNet v2; PMID 27734162
TLR4 (Toll-like receptor 4): listed by CellTalkDB, ConnectomeDB2025, LIANA consensus, NicheNet v2; PMID 23611140